Curated chemical-gene interactions, Comparative Toxicogenomics Database
Organism: Cyprinus carpio

Interactions in context:
- the compound inhibits the reaction [Chlorpyrifos results in decreased expression of CASP8 mRNA] (PMID 30881588)
- the compound inhibits the reaction [Chlorpyrifos results in increased expression of CYLD mRNA] (PMID 30881588)

Effects on cell and tissue processes:
- the compound inhibits the reaction [Chlorpyrifos results in decreased cellular metabolic process], in Neutrophils (PMID 30881588)
- the compound inhibits the reaction [Chlorpyrifos inhibits the reaction [Tetradecanoylphorbol Acetate results in increased extracellular structure organization]], in Neutrophils, Extracellular Traps (PMID 30881588)
- [the compound co-treated with Chlorpyrifos co-treated with Tetradecanoylphorbol Acetate] affects reactive oxygen species metabolic process, in Neutrophils (PMID 30881588)
- [[the compound co-treated with Chlorpyrifos co-treated with Tetradecanoylphorbol Acetate] affects reactive oxygen species metabolic process] which results in increased abundance of Reactive Oxygen Species, in Neutrophils (PMID 30881588)
- [the compound co-treated with Tetradecanoylphorbol Acetate] affects reactive oxygen species metabolic process, in Neutrophils (PMID 30881588)
- [[the compound co-treated with Tetradecanoylphorbol Acetate] affects reactive oxygen species metabolic process] which results in increased abundance of Reactive Oxygen Species, in Neutrophils (PMID 30881588)

Compound: necrostatin-1 (MeSH C507699)
